TRNA-queuosine biosynthesis in Streptococcus pyogenes serotype M18 (strain MGAS8232)

Class: tRNA modification

Member: S-adenosylmethionine:tRNA ribosyltransferase-isomerase, gene queA (spyM18_1408), UniProt Q8P0D9, EC 2.4.99.17
  7-aminomethyl-7-carbaguanosine(34) in tRNA + S-adenosyl-L-methionine = epoxyqueuosine(34) in tRNA + adenine + L-methionine + 2 H(+) [RHEA:32155]
  Location: Cytoplasm
  Evidence for the pathway: by sequence model
Member: Queuine tRNA-ribosyltransferase, gene tgt (spyM18_0189), UniProt P66910, EC 2.4.2.29
  7-aminomethyl-7-carbaguanine + guanosine(34) in tRNA = 7-aminomethyl-7-carbaguanosine(34) in tRNA + guanine [RHEA:24104]
  Cofactors: Zn(2+)
  Evidence for the pathway: by sequence model
